Pathway: molybdopterin biosynthesis
Organism: Escherichia coli (strain UTI89 / UPEC)

Class: Cofactor biosynthesis

Member: Cyclic pyranopterin monophosphate synthase, gene moaC (UTI89_C0783), UniProt Q1REE5, EC 4.6.1.17
  (8S)-3',8-cyclo-7,8-dihydroguanosine 5'-triphosphate = cyclic pyranopterin phosphate + diphosphate [RHEA:49580]
  Function: Catalyzes the conversion of (8S)-3',8-cyclo-7,8-dihydroguanosine 5'-triphosphate to cyclic pyranopterin monophosphate (cPMP).
  Evidence for the pathway: by sequence model
